Regulon: ASL1 regulon
Species: Arabidopsis thaliana
Database: ATRM (Arabidopsis Transcriptional Regulatory Map)
Regulator gene: AT5G66870, ASYMMETRIC LEAVES 2-like 1

Repressed targets (2):
- KNAT2 (AT1G70510), homeobox knotted-like protein: PMID 17259263
- KNAT1 (AT4G08150), homeobox knotted-like protein: PMID 17259263, 12787254
